# F11R
Organism: Homo sapiens
Protein name: Junctional adhesion molecule A

Ligands in cell-cell communication lists:
- ASIP (Agouti-signaling protein): listed by Baccin 2019 (via LIANA), CellTalkDB, EMBRACE (via LIANA), LRdb, NicheNet v1, NicheNet v2, OmniPath ligrecextra, Ramilowski 2015, connectomeDB2020, iTALK; secreted ligand; literature supported; predicted; PMID 26198319, 32196115, 11447115
- JAM2 (Junctional adhesion molecule B): listed by Baccin 2019 (via LIANA), CellCall (via LIANA), CellChatDB (via LIANA), CellChatDB v2, Cellinker (via LIANA), ConnectomeDB2025, NicheNet v1, NicheNet v2, OmniPath ligrecextra, connectomeDB2020; JAM signalling; cell-cell contact; KEGG: hsa04514; plasma membrane ligand; inferred from the human pair; predicted; PMID 25119047, 15065765
- CGN (Cingulin): listed by Baccin 2019 (via LIANA), CellTalkDB, EMBRACE (via LIANA), LRdb, OmniPath ligrecextra, Ramilowski 2015, connectomeDB2020, iTALK; secreted ligand; literature supported; PMID 10877843
- JAM3 (Junctional adhesion molecule C): listed by CellCall (via LIANA), CellChatDB (via LIANA), CellChatDB v2, Cellinker (via LIANA), NicheNet v2, OmniPath ligrecextra; JAM signalling; cell-cell contact; KEGG: hsa04514; PMID 15065765
- AFDN (Afadin): listed by CellTalkDB, Cellinker (via LIANA), OmniPath ligrecextra, connectomeDB2020; plasma membrane ligand; PMID 10856295
- F11R (Junctional adhesion molecule A): listed by CellChatDB v2, ICELLNET v2, NicheNet v1, NicheNet v2; JAM signalling; cell-cell contact; KEGG: hsa04514; Cell adhesion; PMID 35922511
- MLLT4: listed by LRdb, Ramilowski 2015, iTALK; literature supported; PMID 10856295
- BDNF (Neurotrophic factor BDNF precursor form): listed by CellPhoneDB (via LIANA), NicheNet v1; predicted
- ITGAL+ITGB2: listed by CellPhoneDB (via LIANA), OmniPath ligrecextra; most lists have ligand and receptor the other way round
- MPDZ (Multiple PDZ domain protein): listed by Cellinker (via LIANA), NicheNet v2
- ITGAL (Integrin alpha-L): listed by NicheNet v1; predicted
- ITGB2 (Integrin beta-2): listed by NicheNet v1; predicted
- PARD3 (Partitioning defective 3 homolog): listed by Cellinker (via LIANA)
- ROBO3 (Roundabout homolog 3): listed by Cellinker (via LIANA)
- TGFB1 (Transforming growth factor beta-1 proprotein): listed by NicheNet v1; predicted
- TJP1 (Tight junction protein 1): listed by Cellinker (via LIANA)
- TJP3 (Tight junction protein ZO-3): listed by Cellinker (via LIANA)
- ULBP3 (UL16-binding protein 3): listed by NicheNet v2